4-(4-(dimethylamino)styryl)-1-methylpyridinium iodide
Homo sapiens, Comparative Toxicogenomics Database, MeSH C517027

Interactions in context:
- 2-amino-3,4-dimethylimidazo(4,5-f)quinoline inhibits the reaction [SLC22A1 protein results in increased import of 4-(4-(dimethylamino)styryl)-1-methylpyridinium iodide] (PMID 30189235)
- 3,4,8-trimethylimidazo(4,5-f)quinoxalin-2-amine inhibits the reaction [SLC22A1 protein results in increased import of 4-(4-(dimethylamino)styryl)-1-methylpyridinium iodide] (PMID 30189235)
- 3-amino-1,4-dimethyl-5H-pyrido(4,3-b)indole inhibits the reaction [SLC22A1 protein results in increased import of 4-(4-(dimethylamino)styryl)-1-methylpyridinium iodide] (PMID 30189235)
- 3-amino-1-methyl-5H-pyrido(4,3-b)indole inhibits the reaction [SLC22A1 protein results in increased import of 4-(4-(dimethylamino)styryl)-1-methylpyridinium iodide] (PMID 30189235)
- Amitriptyline inhibits the reaction [SLC22A1 protein results in increased import of 4-(4-(dimethylamino)styryl)-1-methylpyridinium iodide] (PMID 30189235)
- harman inhibits the reaction [SLC22A1 protein results in increased import of 4-(4-(dimethylamino)styryl)-1-methylpyridinium iodide] (PMID 30189235)
- norharman inhibits the reaction [SLC22A1 protein results in increased import of 4-(4-(dimethylamino)styryl)-1-methylpyridinium iodide] (PMID 30189235)
- SLC22A1 protein results in increased import of 4-(4-(dimethylamino)styryl)-1-methylpyridinium iodide (PMID 30189235)
- 2-amino-1-methyl-6-phenylimidazo(4,5-b)pyridine inhibits the reaction [SLC22A2 protein results in increased import of 4-(4-(dimethylamino)styryl)-1-methylpyridinium iodide] (PMID 30189235)
- 2-amino-3,4-dimethylimidazo(4,5-f)quinoline inhibits the reaction [SLC22A2 protein results in increased import of 4-(4-(dimethylamino)styryl)-1-methylpyridinium iodide] (PMID 30189235)
- 2-amino-3,7,8-trimethylimidazo(4,5-f)quinoxaline inhibits the reaction [SLC22A2 protein results in increased import of 4-(4-(dimethylamino)styryl)-1-methylpyridinium iodide] (PMID 30189235)
- 2-amino-3,8-dimethylimidazo(4,5-f)quinoxaline inhibits the reaction [SLC22A2 protein results in increased import of 4-(4-(dimethylamino)styryl)-1-methylpyridinium iodide] (PMID 30189235)
- 2-amino-3-methyl-3H-imidazo(4,5-f)quinoline inhibits the reaction [SLC22A2 protein results in increased import of 4-(4-(dimethylamino)styryl)-1-methylpyridinium iodide] (PMID 30189235)
- 2-amino-3-methyl-9H-pyrido(2,3-b)indole inhibits the reaction [SLC22A2 protein results in increased import of 4-(4-(dimethylamino)styryl)-1-methylpyridinium iodide] (PMID 30189235)
- 2-amino-3-methylimidazo(4,5-f)quinoxaline inhibits the reaction [SLC22A2 protein results in increased import of 4-(4-(dimethylamino)styryl)-1-methylpyridinium iodide] (PMID 30189235)
- 2-amino-6-methyldipyrido(1,2-a-3',2'-d)imidazole inhibits the reaction [SLC22A2 protein results in increased import of 4-(4-(dimethylamino)styryl)-1-methylpyridinium iodide] (PMID 30189235)
- 2-amino-9H-pyrido(2,3-b)indole inhibits the reaction [SLC22A2 protein results in increased import of 4-(4-(dimethylamino)styryl)-1-methylpyridinium iodide] (PMID 30189235)
- 3,4,8-trimethylimidazo(4,5-f)quinoxalin-2-amine inhibits the reaction [SLC22A2 protein results in increased import of 4-(4-(dimethylamino)styryl)-1-methylpyridinium iodide] (PMID 30189235)
- 3-amino-1,4-dimethyl-5H-pyrido(4,3-b)indole inhibits the reaction [SLC22A2 protein results in increased import of 4-(4-(dimethylamino)styryl)-1-methylpyridinium iodide] (PMID 30189235)
- 3-amino-1-methyl-5H-pyrido(4,3-b)indole inhibits the reaction [SLC22A2 protein results in increased import of 4-(4-(dimethylamino)styryl)-1-methylpyridinium iodide] (PMID 30189235)
- Amitriptyline inhibits the reaction [SLC22A2 protein results in increased import of 4-(4-(dimethylamino)styryl)-1-methylpyridinium iodide] (PMID 30189235)
- Glu-P-2 inhibits the reaction [SLC22A2 protein results in increased import of 4-(4-(dimethylamino)styryl)-1-methylpyridinium iodide] (PMID 30189235)
- harman inhibits the reaction [SLC22A2 protein results in increased import of 4-(4-(dimethylamino)styryl)-1-methylpyridinium iodide] (PMID 30189235)
- norharman inhibits the reaction [SLC22A2 protein results in increased import of 4-(4-(dimethylamino)styryl)-1-methylpyridinium iodide] (PMID 30189235)
- SLC22A2 protein results in increased import of 4-(4-(dimethylamino)styryl)-1-methylpyridinium iodide (PMID 30189235)
- 2-amino-1-methyl-6-phenylimidazo(4,5-b)pyridine inhibits the reaction [SLC22A3 protein results in increased import of 4-(4-(dimethylamino)styryl)-1-methylpyridinium iodide] (PMID 30189235)
- 2-amino-3,4-dimethylimidazo(4,5-f)quinoline inhibits the reaction [SLC22A3 protein results in increased import of 4-(4-(dimethylamino)styryl)-1-methylpyridinium iodide] (PMID 30189235)
- 2-amino-3,7,8-trimethylimidazo(4,5-f)quinoxaline inhibits the reaction [SLC22A3 protein results in increased import of 4-(4-(dimethylamino)styryl)-1-methylpyridinium iodide] (PMID 30189235)
- 2-amino-3,8-dimethylimidazo(4,5-f)quinoxaline inhibits the reaction [SLC22A3 protein results in increased import of 4-(4-(dimethylamino)styryl)-1-methylpyridinium iodide] (PMID 30189235)
- 2-amino-3-methyl-3H-imidazo(4,5-f)quinoline inhibits the reaction [SLC22A3 protein results in increased import of 4-(4-(dimethylamino)styryl)-1-methylpyridinium iodide] (PMID 30189235)
- 2-amino-3-methylimidazo(4,5-f)quinoxaline inhibits the reaction [SLC22A3 protein results in increased import of 4-(4-(dimethylamino)styryl)-1-methylpyridinium iodide] (PMID 30189235)
- 2-amino-6-methyldipyrido(1,2-a-3',2'-d)imidazole inhibits the reaction [SLC22A3 protein results in increased import of 4-(4-(dimethylamino)styryl)-1-methylpyridinium iodide] (PMID 30189235)
- 3,4,8-trimethylimidazo(4,5-f)quinoxalin-2-amine inhibits the reaction [SLC22A3 protein results in increased import of 4-(4-(dimethylamino)styryl)-1-methylpyridinium iodide] (PMID 30189235)
- 3-amino-1,4-dimethyl-5H-pyrido(4,3-b)indole inhibits the reaction [SLC22A3 protein results in increased import of 4-(4-(dimethylamino)styryl)-1-methylpyridinium iodide] (PMID 30189235)
- 3-amino-1-methyl-5H-pyrido(4,3-b)indole inhibits the reaction [SLC22A3 protein results in increased import of 4-(4-(dimethylamino)styryl)-1-methylpyridinium iodide] (PMID 30189235)
- Corticosterone inhibits the reaction [SLC22A3 protein results in increased import of 4-(4-(dimethylamino)styryl)-1-methylpyridinium iodide] (PMID 30189235)
- Glu-P-2 inhibits the reaction [SLC22A3 protein results in increased import of 4-(4-(dimethylamino)styryl)-1-methylpyridinium iodide] (PMID 30189235)
- norharman inhibits the reaction [SLC22A3 protein results in increased import of 4-(4-(dimethylamino)styryl)-1-methylpyridinium iodide] (PMID 30189235)
- SLC22A3 protein results in increased import of 4-(4-(dimethylamino)styryl)-1-methylpyridinium iodide (PMID 30189235)

Effects on cell and tissue processes:
- [Cyclosporine affects xenobiotic transport] which results in decreased secretion of 4-(4-(dimethylamino)styryl)-1-methylpyridinium iodide, in Kidney Tubules, Proximal, Cell Line, Transformed (PMID 31076804)
- [Gentamicins affects xenobiotic transport] which results in increased secretion of 4-(4-(dimethylamino)styryl)-1-methylpyridinium iodide, in Kidney Tubules, Proximal, Cell Line, Transformed (PMID 31076804)
- [Tacrolimus affects xenobiotic transport] which results in decreased secretion of 4-(4-(dimethylamino)styryl)-1-methylpyridinium iodide, in Kidney Tubules, Proximal, Cell Line, Transformed (PMID 31076804)
